Pathway figure: In silico gene expression analysis reveals glycolysis and acetate anaplerosis in IDH1 wild-type glioma and lactate and glutamate anaplerosis in IDH1-mutated glioma
Paper: In silico gene expression analysis reveals glycolysis and acetate anaplerosis in IDH1 wild-type glioma and lactate and glutamate anaplerosis in IDH1-mutated glioma. Mohammed Khurshed, et al. Oncotarget. 2017 Jul 25;8(30):49165-49177. PMC5564758, F5

Caption: IDH1WT/IDH1MUT and IDH1MUT/IDH1WT ratios indicate contribution of a particular pathway as calculated on the basis of gene expression levels in IDH1WT and IDH1MUT, respectively. IDH1WT glioma catabolize glucose in the glycolysis with lactate as end product, whereas IDH1MUT glioma prefers production of pyruvate from lactate and use the TCA cycle to generate isocitrate. Glucose, lactate and glutamate replenish the TCA cycle in IDH1MUT glioma, to facilitate α-KG production for consumption by IDH1MUT to generate 2-HG, whereas acetate anaplerosis is important in IDH1WT glioma.
